Pathway figure: VEGF/VEGFR-Targeted Therapy and Immunotherapy in Non-small Cell Lung Cancer: Targeting the Tumor Microenvironment
Paper: VEGF/VEGFR-Targeted Therapy and Immunotherapy in Non-small Cell Lung Cancer: Targeting the Tumor Microenvironment. Yueshui Zhao, et al. Int J Biol Sci. 2022;18(9):3845-3858. PMC9254480, F1
Possible Homo sapiens genes, matched automatically to the figure's text: VEGFC, VEGFD, VEGFA, VEGFB, NRP1, NRP2, BAD, MTOR, RAF1, FYN, CDC42, MAPKAPK2

Caption: The VEGF-VEGFR signaling pathway. VEGF-A binds to VEGFR-2 for dimerization, autophosphorylation, and activation leading to endothelial cell survival, proliferation, permeability, and migration. mTOR, mammalian target of rapamycin; MAPK, mitogen-activated protein kinase; MEK, MAP kinase kinase.
